Compound: Mucronulatol
KEGG compound C10507

## Properties
* Formula: C17H18O5
* Exact mass: 302.1154
* Mol weight: 302.32

## Classification
* Lipids > PK  Polyketides > PK12 Flavonoids > PK1208 Isoflavans
* Phytochemical compounds > Flavonoids > Isoflavonoids > Isoflavanes

## Cross-references
* CAS: 20878-97-1
* PubChem: 12690
* LIPIDMAPS: LMPK12080024
* KNApSAcK: C00002551
* NIKKAJI: J16.462C
